EC 2.4.1.210: limonoid glucosyltransferase

Reaction catalysed:
- limonin + UDP-alpha-D-glucose + H2O = limonin 17-beta-D-glucoside + UDP + 2 H(+)
Other names: LGTase; limonoid UDP-glucosyltransferase
Comments:
- The enzyme purified from navel orange albedo tissue also acts on the related tetranortriterpenoid nomilin.
Class: Transferases (EC 2.-.-.-) > Glycosyltransferases (EC 2.4.-.-) > Hexosyltransferases (EC 2.4.1.-)
Rhea reactions: limonin + UDP-alpha-D-glucose + H2O = limonin 17-beta-D-glucoside + UDP + 2 H(+) (RHEA:11256)

Swiss-Prot proteins (1 in 1 organisms):
- Citrus unshiu (Satsuma mandarin) (Citrus nobilis var. unshiu): Q9MB73
